Complex: Kif5a-Dtnb-Dtna complex
Organism: Rattus norvegicus
Source: CORUM 5.0

Subunits:
- Dtna
- Dtnb
- Kif5a